ochratoxin A
Serranidae, Comparative Toxicogenomics Database, MeSH C025589

Interactions in context:
- ochratoxin A affects the reaction [Estradiol results in increased expression of ESR1 mRNA] (PMID 30716354)
- Tamoxifen affects the reaction [ochratoxin A affects the reaction [Estradiol results in increased expression of ESR1 mRNA]] (PMID 30716354)
